TMEM245
Organism: Homo sapiens
Identifier: Q9H330
Protein name: Transmembrane protein 245

Regulation collected from pathway and interaction resources:
FOXP3 (Forkhead box protein P3) regulates transcription of TMEM245 [HTRIdb; PMID 20554955]

Intercellular roles and location: cell surface, intracellular, transmembrane